Pathway figure: Cellular Metabolic and Autophagic Pathways: Traffic Control by Redox Signaling
Paper: Cellular Metabolic and Autophagic Pathways: Traffic Control by Redox Signaling. Matthew Dodson, et al. Free Radic Biol Med. ;63:207-221. PMC3729625, F2
Automatic matches of the figure's words to Homo sapiens gene names (unchecked): TSC2, TSC1, RHEB, ULK1, ATG5, ATG12, ATG7, ATG10, ATG3

Caption: Nutrient deprivation can activate autophagy through mTOR mediated signaling mechanisms. There are two mTOR complexes, mTORC1 and mTORC2. mTORC1 is activated by amino acid deprivation or by AMPK sensing intracellular AMP. Insulin receptor activation, on the other hand, suppresses autophagy by activating Akt, which subsequently phosphorylates and inhibits the TSC1/2 complex, removing its inhibition of Rheb, which can interact with and activate mTORC1, and thereby inhibiting autophagy. Activation of autophagy in response to nutrient deprivation inhibits mTORC1 and activates ULK1, resulting in the initiation of autophagy via the Vps34, Vps15, Beclin-1 initiation complex, which then associates with the phagophore, and extends the double membrane structure which is rich in PI3P, a product of the class III PI3K, Vps34. ULK1 can also be activated directly by AMP kinase. Microtubule associated protein light chain 3/LC3 lipidation is a hallmark of autophagy and require a multi-step conjugation process. Atg4 cleaves pro-LC3 to LC3-I. Ubiquitin-like step-wise conjugation of LC3 with Atg7, Atg3, followed by lipidation by phosphatidylethanolamine (PE); formation of Atg5-Atg12-Atg16 and Beclin-1/Vps34/Vps15 complexes are involved in initiation and expansion of the phagophore, which is a double membrane structure with LC3-II insertion and rich in PI3P, a product of Vps34. Rapamycin has been found to inhibit mTORC1 activity and thereby activate autophagy. This autophagy activating property of rapamycin has enabled research into effects of autophagy in cell function and survival with and without rapamycin. 3-methyladenine, which is a class III PI3K inhibitor, has been used as a pharmacological agent, to inhibit autophagy in various pathological studies, as a complementary approach to molecular interventions of siRNA of Beclin, Vps34, LC3, Atg5 or Atg7. Mouse knockouts of many of these genes involved in autophagy have been used in elucidating autophagy signaling and execution in vivo.
